3-deoxy-D-manno-octulosonate biosynthesis in Escherichia coli (strain UTI89 / UPEC)

Class: Carbohydrate biosynthesis

Sub-pathway: 3-deoxy-D-manno-octulosonate from D-ribulose 5-phosphate
Step 2 of 3: 2-dehydro-3-deoxyphosphooctonate aldolase, gene kdsA (UTI89_C1409), UniProt Q1RCM3, EC 2.5.1.55
  D-arabinose 5-phosphate + phosphoenolpyruvate + H2O = 3-deoxy-alpha-D-manno-2-octulosonate-8-phosphate + phosphate [RHEA:14053]
  Location: Cytoplasm
  Evidence for the pathway: by sequence model
